Arabidiol (cpd21071) in ModelSEED biochemistry

formula C30H52O2, charge 0, mass 444.0; SMILES CC(C)=CCC/C(C)=C/CCC(C)(O)[C@@H]1CC[C@H]2[C@@]1(C)CC[C@H]1C(C)(C)[C@@H](O)CC[C@]21C; InChIKey KCSCTOANDBOIGV-ZFAZNOKVSA-N

Synonyms: (13R)-malabarica-17,21-diene-3beta,14-diol; (13R, 14R, 17E)-malabarica-17,21-diene-3beta,14-diol; (13R,14R,17E)-Malabarica-17,21-diene-3beta,14-diol; (3R,3aR,5aR,7S,9aR,9bR)-3-[(2R,5E)-2-hydroxy-6,10-dimethylundeca-5,9-dien-2-yl]-3a,6,6,9a-tetramethyldodecahydro-1H-cyclopenta[a]naphthalen-7-ol

KEGG C19828; MetaCyc CPD-10307; ChEBI 62417

Formed in:
- H2O + Squalene 2,3-oxide => Arabidiol (rxn16546, EC 4.2.1.124)
Consumed in:
- O2 + Reduced flavin + Arabidiol <=> 2 H2O + H+ + Flavin + (3E)-4,8-dimethyl-1,3,7-nonatriene + 14-apo-arabidiol (rxn45130)